Norgalanthamine (cpd08954) in ModelSEED biochemistry

formula C16H20NO3, charge 1, mass 273.0; SMILES COc1ccc2c3c1O[C@H]1C[C@@H](O)C=C[C@@]31CC[NH2+]C2; InChIKey AIXQQSTVOSFSMO-RBOXIYTFSA-O

Synonyms: N-demethylgalanthamine; Epinorgalanthamine; N-Demethylgalanthamine

KEGG C12173; MetaCyc CPD-19431

Formed in:
- NADPH + H+ + N-Demethylnarwedine <=> NADP + Norgalanthamine (rxn12088, EC 1.1.1.-)
- N-Demethylnarwedine + Donor-H2 <=> Norgalanthamine + Acceptor (rxn47048)
Consumed in:
- S-Adenosyl-L-methionine + Norgalanthamine <=> S-Adenosyl-homocysteine + H+ + Galantamine (rxn12087, EC 2.1.1.-)